HOXB9: pathway-derived functional interactions
Reactome functional interaction network. Organism: Homo sapiens.

HOXB9 acts on [expression control] NCAM1.
HOXB9 is acted on by [activation] BTG2.
HOXB9 is acted on by [expression control] BHLHE40, CEBPB, CTBP2, EBF1, EGR1, EP300, FOSL2, FOXA1, FOXA2, HDAC2, HNF4A, HNF4G, JUN, JUND, MAFF, MAFK, RAD21, RXRA, SP1, SREBF1, TCF12, TCF7L2, USF1.